Labetalol
Rattus norvegicus, Comparative Toxicogenomics Database, MeSH D007741

Labetalol binds to protein:
- Adrb1, Adrb2 (PMID 11483288)

Interactions in context:
- Labetalol binds to and results in decreased activity of ADRB1 protein (PMID 11425575)
- Labetalol inhibits the reaction [CGP 12177 binds to ADRB1 protein] (PMID 2462161)
- Labetalol inhibits the reaction [Dihydroalprenolol binds to ADRB1 protein] (PMID 2462161)
- Labetalol binds to and results in decreased activity of ADRB2 protein (PMID 11425575)
- Labetalol inhibits the reaction [CGP 12177 binds to ADRB2 protein] (PMID 2462161)
- Labetalol inhibits the reaction [Dihydroalprenolol binds to ADRB2 protein] (PMID 2462161)

Effects on cell and tissue processes:
- Bicuculline inhibits the reaction [Labetalol affects chemical synaptic transmission], in Periaqueductal Gray (PMID 18262504)
- Labetalol affects chemical synaptic transmission, in Periaqueductal Gray (PMID 18262504)
- Labetalol affects inhibitory postsynaptic potential, in Periaqueductal Gray (PMID 18262504)
- Metoprolol inhibits the reaction [Labetalol affects inhibitory postsynaptic potential], in Periaqueductal Gray (PMID 18262504)
- Labetalol results in decreased regulation of blood pressure, in Cardiovascular System (PMID 2567112, 2868089)
- Labetalol inhibits the reaction [Nicardipine affects regulation of heart rate], in Heart (PMID 3938237)
- Labetalol results in increased regulation of heart rate, in Heart (PMID 2868089, 3938237)
- Labetalol results in increased vasodilation, in Blood Vessels (PMID 2567112)
